# Azasetron hydrochloride (JAN)
KEGG drug D01613
Also called: Serotone (TN)

[Properties]
Formula: C17H20ClN3O3. HCl
Exact mass: 385.0960
Mol weight: 386.27

[Efficacy]
Anti-emetic, Serotonin 5-HT3 receptor antagonist

[Pathways of the targets]
Serotonergic synapse (hsa04726)

[Class]
Gastrointestinal agent
DG01489  5-HT3-receptor antagonist
DG01762  Antiemetic

[Classification]
Drug groups > Gastrointestinal agent > DG01489  5-HT3-receptor antagonist > DG01521  Azasetron
Drug groups > Gastrointestinal agent > DG01762  Antiemetic > DG01521  Azasetron
Target-based classification of drugs > Ion channels > Ligand-gated ion channels > Serotonin > HTR3

[Comment]
Chemical structure group: DG01521

[Cross-references]
CAS: 123040-16-4
PubChem: 7848676
ChEBI: 31246
LigandBox: D01613
NIKKAJI: J392.758J
